PPP4R2: pathway-derived functional interactions
Reactome functional interaction network. Organism: Homo sapiens.

- PPP4R2 acts on [catalysis] RPA1, RPA2, RPA3.
- PPP4R2 is functionally linked, without direction, to [same complex] PPP4C.